Organism: Saccharomyces cerevisiae S288C
Source: YMDB

Proteins:
Potassium-activated aldehyde dehydrogenase, mitochondrial (ALD4, YOR374W, P46367); Magnesium-activated aldehyde dehydrogenase, cytosolic (ALD6, YPL061W, P54115); Succinyl-CoA ligase [ADP-forming] subunit alpha, mitochondrial (LSC1, YOR142W, P53598); Acetyl-CoA acetyltransferase (ERG10, YPL028W, P41338); 3-hydroxyisobutyryl-CoA hydrolase, mitochondrial (EHD3, YDR036C, P28817); Acetyl-coenzyme A synthetase 1 (ACS1, YAL054C, Q01574); Acetyl-coenzyme A synthetase 2 (ACS2, YLR153C, P52910); Succinyl-CoA ligase [ADP-forming] subunit beta, mitochondrial (LSC2, YGR244C, P53312); Mitochondrial 2-methylisocitrate lyase (ICL2, YPR006C, Q12031); Acetyl-CoA carboxylase, mitochondrial (HFA1, YMR207C, P32874); Acetyl-CoA carboxylase (FAS3, YNR016C, Q00955); Aldehyde dehydrogenase 1, mitochondrial (ALD1, P22281); 4-aminobutyrate aminotransferase (UGA1, YGR019W, P17649); Probable 2-methylcitrate dehydratase (PDH1, YPR002W, Q12428)

Metabolites:
2-Ketobutyric acid; Methylisocitric acid; L-Valine; Beta-Alanine; L-Lactic acid; Acetyl-CoA; Succinic acid; cis-2-Methylaconitate; 2-hydroxybutyric acid; propionyl-CoA; Succinyl-CoA; acetoacetyl-CoA; malonyl-CoA; (2S,3R)-3-hydroxybutane-1,2,3-tricarboxylic acid; propionic acid; (S)-Lactate; 2-oxobutanoate; 2-Propyn-1-ol

Reactions of these enzymes among the pathway's metabolites:
1. Acetyl-CoA <=> Coenzyme A + acetoacetyl-CoA; enzyme: Acetyl-CoA acetyltransferase (ERG10)

Pathway: Propanoate metabolism